Relations of Homo sapiens PRXL2C in Comparative Toxicogenomics Database, through Pathway Commons
Pathway Commons computed the links between genes from records about chemicals. Many just mean that two genes share a chemical or a treatment in the cited papers.

PRXL2C has its expression controlled by NOG [PMID 27188386].
PRXL2C is affected by (-)-epigallocatechin 3-gallate [PMID 22079256]; 17beta-estradiol [PMID 20106945]; 2,3,7,8-tetrachlorodibenzodioxine [PMID 20106945, 21632981, 32109520]; FR900359 [PMID 37730182]; aflatoxin B1 [PMID 27153756]; all-trans-retinoic acid [PMID 33167477]; bisphenol A [PMID 32145629, 36232920]; coumarin [PMID 35688186]; cyclosporin A [PMID 20106945, 25562108]; dexamethasone [PMID 25047013]; disodium selenite [PMID 18175754]; dorsomorphin [PMID 27188386]; nickel atom [PMID 23195993, 24768652, 25583101]; potassium chromate [PMID 22079256]; quercetin [PMID 21632981]; valproic acid [PMID 24935251, 25979313, 26272509, 27188386, 29154799].